Organism: Homo sapiens

Regulation collected from pathway and interaction resources:
TRIM28 (Transcription intermediary factor 1-beta) regulates transcription of [this gene product] [PAZAR; PMID 17542650]

Intercellular roles and location: intracellular

Target: ZFP69
Identifier: Q49AA0
Protein name: Zinc finger protein 69 homolog